Ortholog: expansin
KEGG ortholog K20628
Symbol: exlX

Functional classification:
  KEGG Orthology (KO) > Not Included in Pathway or Brite > Unclassified: metabolism > Carbohydrate metabolism

Genes in model organisms:
  Arabidopsis thaliana (thale cress): EXPB1, EXPB3
  Bacillus subtilis subsp. subtilis 168: exlX
  Oryza sativa japonica (Japanese rice): EXPB17, EXPB16

Cross-references:
  COG: COG4305

References:
  Lin H et al. Evaluation of bacterial expansin EXLX1 as a cellulase synergist for the saccharification of lignocellulosic Agro-industrial wastes. PLoS One 8:e75022 (2013) doi:10.1371/journal.pone.0075022
